Compound: Thalicoside A
KEGG compound C08985

Properties:
* Formula: C42H70O14
* Exact mass: 798.4766
* Mol weight: 799.00

Classification:
* Phytochemical compounds > Terpenoids > Triterpenoids (C30) > Others

Cross-references:
* CAS: 93208-45-8
* PubChem: 11177
* ChEBI: 9510
* KNApSAcK: C00003555
* J-GLOBAL: J2.767.725H
